Caption: Hypothetical model showing intracellular events in conferring amphotericin B resistance. The model diagram illustrates the membrane composition, MDR1 (ABC transporters), and the tryparedoxin cascade of the thiol metabolic pathway, involved in various cellular actions in response to AmB and AmB-induced ROS. AmB binds with membrane ergosterol of sensitive L. donovani strains, causing membrane depolarization and leakage of ions like K+ and leading to cell death. In contrast, AmB binding with the membrane in resistant strains is impaired due to an altered sterol profile (loss of function of the SCMT gene) of the membrane. A small amount of AmB may manage to be taken up into the resistant parasite, but some may also be effluxed out by the membrane-bound MDR1 and the remaining intracellular AmB auto-oxidizes and produces ROS. The toxic effect of this ROS may be nullified by the evolved tryparedoxin cascade of the thiol metabolic pathway. CTP of cytosol and MTP of mitochondria, terminal enzymes of the tryparedoxin cascade, may cleave the ROS. These cumulative effects of an altered membrane profile, evolved MDR1, and the tryparedoxin cascade may be responsible for making the L. donovani parasite resistant to AmB.
Paper: Mechanism of Amphotericin B Resistance in Clinical Isolates of Leishmania donovani. Bidyut Purkait, et al. Antimicrob Agents Chemother. 2012 Feb;56(2):1031-1041. PMC3264217, F6
Pathway figure: Hypothetical model showing intracellular events in conferring amphotericin B resistance
